Caption: a Organization of the med cluster in Streptomyces sp. AM-7161 and, for comparison, the med cluster in Streptomyces sp. OUCMDZ-4982. PKS polyketide synthase, ORFs open reading frames. b Currently proposed biosynthetic pathway of medermycin. KR ketoreductase, ARO aromatase, CYC cyclase, ACP acyl carrier protein, NADP nicotinamide adenine dinucleotide phosphate, NAD nicotinamide adenine dinucleotide, DDHK 6-deoxy-dihydrokalafungin, DNPA 4-dihydro-9-hydroxy-1-methyl-10-oxo-3-H-naphtho-[2,3-c]-pyran-3-acetic acid, DHK dihydrokalafungin, KAL kalafungin, NDP nucleoside diphosphate.
Paper: Chimeric natural products derived from medermycin and the nature-inspired construction of their polycyclic skeletons. Shupeng Yin, et al. Nat Commun. 2022;13:5169. PMC9440243, F2
Pathway figure: Biosynthetic gene cluster of medermycin and model for its biosynthesis
